Caption: HDACis affect signalling pathways and oncogenes in PTCL. HDACI-mediated c-FLIP downregulation was related to NF-Κb members P50 inactivation via interrupting p50 interaction with c-FLIP. HDACIs inactivated P50 through inhibiting HDAC1.Romidepsin、chidamide downregulates (PI3K-AKT-mTOR) pathway by decreasing the phosphorylation of the p85 regulatory subunit of PI3K, which correlates with the observed decrease in the phosphorylation status of AKT. Histone acetyltransferase p300–mediated Stat3 acetylation on Lys685,STAT3 acetylation mediates the STAT3–DNMT1 interaction to regulate tumour suppressor gene promoter methylation. Acetylated STAT3 mediates epigenetic tumour suppressor gene (TSG) silencing, SHP-1. Notch3 intracellular domain (N3IC) is acetylated and deacetylated at lysines 1692 and 1731 by p300 and HDAC1, this modification reduces Notch3 protein stability. HDACi trichostatin (TSA) promotes N3IC acetylation ,leading to N3IC proteasomal degradation and downregulating N3IC-triggered signalling. downstream of the pathway pro-apoptotic and anti-apoptotic genes are affected
Paper: Epigenetic alterations and advancement of treatment in peripheral T-cell lymphoma. Ping Zhang, et al. Clin Epigenetics. 2020;12:169. PMC7648940, F2
Pathway figure: HDACis affect signalling pathways and oncogenes in PTCL
